C19ORF84: pathway-derived functional interactions
Reactome functional interaction network. Organism: Homo sapiens.

- C19ORF84 acts on [catalysis] H3-3A, H3C1, H3C15, H4C1.
- C19ORF84 is functionally linked, without direction, to [same complex, shared input] ACTB, ACTL6A, ARID1A, ARID1B, BCL7A, BCL7B, BCL7C, CHD3, CHD4, DNMT3A, DNMT3L, DPF1, DPF2, DPF3, HDAC1, HDAC2, MBD3, MTA1, MTA2, MTA3, PIWIL4, RBBP4, RBBP7, SMARCA2, SMARCA4, SMARCB1, SMARCC1, SMARCC2, SMARCD1, SMARCD2, SMARCD3, SMARCE1, SPOCD1, SS18, SS18L1.